HAUS2 (HAUS augmin-like complex, subunit 2)
Signalling relations curated in SPIKE. Organism: Homo sapiens.

Interacts with: FXYD6 (Y2H) [PMID 16169070, 17145710]